RPC11 (SGD:S000002452)
GO-CAM causal activity model. Organism: Saccharomyces cerevisiae S288C.

Annotated activities:
- RPC11 acts in termination of RNA polymerase III transcription [mutant phenotype: PMID 9869639]
- RPC11 acts in tRNA transcription by RNA polymerase III [direct assay: PMID 3905793]
- RPC11 has zinc ion binding [automatically integrated combinatorial: PMID 30358795]
Other statements:
- RPC11 (contributes to DNA-directed RNA polymerase activity) [mutant phenotype: PMID 9869639]
- RPC11 (part of RNA polymerase III complex) [direct assay: PMID 3905793]